Omt2b (MGI:MGI:106619)
GO-CAM causal activity model. Organism: Mus musculus.

Annotated activities:
- Omt2b has no recorded molecular function [no data found: GO_REF:0000015]
- Omt2b has no recorded biological process [no data found: GO_REF:0000015]
Other statements:
- Omt2b (located in cytosol) [author statement supported by traceable reference: PMID 8608859]